# Sox7 (SRY (sex determining region Y)-box 7)

Organism: Mus musculus
Source: TRRUST v2
Content: regulatory links found by sentence-based text mining and checked by hand

Activated targets (3):
- Fgf3 (fibroblast growth factor 3): PMID 15082719
- Lama1 (laminin, alpha 1): PMID 15220343
- Sox4 (SRY (sex determining region Y)-box 4): PMID 22231735
